Operon: ydgG to ydgH operon
Species: Bacillus subtilis 168
Database: SubtiWiki

Genes in order:
1. ydgG (BSU_05640): unknown
2. ydgH (BSU_05650): unknown

Repressed by: lexA
